Curated chemical-gene interactions, Comparative Toxicogenomics Database
Organism: Magallana gigas

The compound results in decreased activity of protein:
- ACHE (PMID 15683842)

Compound: Pyridostigmine Bromide (MeSH D011729)
